Category: Kenny-Caffey syndrome, type 2
Organism: Homo sapiens
Source: DisGeNet, disease

Members (2):
1. FAM111A, TBCE